The Streptomyces aureofaciens Phage Mu1/6 Holin (Mu1/6 Holin) Family (TC 1.E.28)
============================================================

Transporter Classification Database family. Class 1: Channels/Pores; subclass 1.E: Holins. 4 transport systems.

1.E.28.1.1  Mu1/6 holin. Can replace other holins in promoting cell lysis and death (Farkasovská et al. 2004).
  Example: Holin of Streptomyces aureofaciens phage Mu1/6 [Actinobacterial viruses]
  Protein: Q7Y4H7 - Holin - Streptomyces phage mu1/6 - 2 TMS

1.E.28.1.2  Uncharacterized protein
  Example: Uncharacterized protein of Streptomyces sp. SMB [Actinobacteria]
  Protein: K1V1W8 - Uncharacterized protein - Streptomyces sp. SM8 - 2 TMS

1.E.28.1.3  Uncharacterized protein
  Example: Uncharacterized protein of Pseudonocardia dioxanivorans [Actinobacteria]
  Protein: F4D1F2 - Putative uncharacterized protein - Pseudonocardia dioxanivorans (strain ATCC 55486 / DSM 44775 / JCM 13855 / CB1190) - 2 TMS

1.E.28.2.1  Putative holin
  Example: Putative holin of Saccharomonaspora cyanea [Actinobacteria]
  Protein: H5XG40 - Putative uncharacterized protein - Saccharomonospora cyanea NA-134 - 2 TMS